Promising role of defensins peptides as therapeutics to combat against viral infection
Promising role of defensins peptides as therapeutics to combat against viral infection. Subhash Singh Solanki, et al. Microb Pathog. 2021 Jun;155:104930-104930. PMC8084285, F2

A. The structure composition of COVID19. B. The S glycoprotein of the newly discovered SARS-CoV2 is composed of two subunits, S1 and S2, and is commonly represented as a sword-like spike. The Protein Data Bank (PDB) model of this glycoprotein reveals how the subunits comprise different regions that are fundamental to the infection process. S1 and S2 are linked together by a polybasic amino acid bridge, which may be necessary for studying viral targeting. C. Mechanism of SARS-CoV-2 Viral Entry. D. This pathway overview the coronavirus replication cycle. The figure depicts viral development from initial binding and release of the viral genome to eventual exocytosis of the mature virion.

Candidate Homo sapiens genes, from OCR of the figure and alias matching: ACE2, SHE, INA
Candidate Mus musculus genes, from OCR of the figure and alias matching: Ace2, She, Ina
